Nsmce3 (MGI:MGI:1913897)
Organism: Mus musculus
Type: Gene Ontology causal activity model

Annotated activities:
- Nsmce3 acts causally upstream of or within regulation of DNA-templated transcription [direct assay: PMID 14593116]
- Nsmce3 has protein binding; input E2f1 [physical interaction: PMID 14593116]
- Nsmce3 has protein binding; input Ngfr [physical interaction: PMID 14593116]